Pathway figure: ROS-dependent signaling pathway activated by s-flow, which induces eNOS-mediated NO production and subsequently increases mitochondria-derived H2O2
Paper: Disturbed-Flow-Mediated Vascular Reactive Oxygen Species Induce Endothelial Dysfunction. Kyung-Sun Heo, et al. Circ J. ;75(12):2722-2730. PMC3620204, F5
Text mining of the figure suggests these Homo sapiens genes: MAPK10, MAPK11, MAPK9, MAPK13, MAPK12, MAPK14, MAPK1, NOS3, MAPK3, MAPK8, KEAP1, HMOX1

Caption: ROS-dependent signaling pathway activated by s-flow, which induces eNOS-mediated NO production and subsequently increases mitochondria-derived H2O2. H2O2 then activates MAPK such as PI3K/Akt and ERK1/2, which induces Nrf2 translocation into the nucleus, leading to up-regulation of the cytoprotective HO-1. (See text for details.)
